# NPAT
Organism: Homo sapiens
Identifier: Q14207
Protein name: Protein NPAT

Regulation collected from pathway and interaction resources:
- CDK2 (Cyclin-dependent kinase 2) activates NPAT [HINT, HPRD, PhosphoSite, SIGNOR, Wang, dbPTM, iPTMnet; PMID 10995387, 9472014]
- E2F1 (Transcription factor E2F1) activates NPAT [ACSN, SPIKE; PMID 12665581, 18319725]
- E2F2 (Transcription factor E2F2) activates NPAT [ACSN, SPIKE; PMID 12665581, 18319725]
- E2F3 (Transcription factor E2F3) activates NPAT [ACSN, SPIKE; PMID 12665581, 18319725]
- E2F4 (Transcription factor E2F4) inhibits NPAT [ACSN, SPIKE; PMID 12665581, 18319725]
- ATM (Serine-protein kinase ATM) acts on NPAT [SPIKE; PMID 17525332]
- E2F1 (Transcription factor E2F1) induces transcription of NPAT [Pavlidis2021, TFactS, TRRUST, DoRothEA confidence A; PMID 12527885, 12665581]
- AR (Androgen receptor) regulates transcription of NPAT [DoRothEA-reviews, DoRothEA confidence A; PMID 17721441]
- E2F4 (Transcription factor E2F4) induces transcription of NPAT [PAZAR, TFactS, DoRothEA confidence A; PMID 12665581]
- FOXP3 (Forkhead box protein P3) regulates transcription of NPAT [HTRIdb; PMID 20554955]
- HES1 (Transcription factor HES-1) represses transcription of NPAT [Pavlidis2021; PMID 15467735]
- hsa-miR-17-5p targets the mRNA of NPAT [miRTarBase; PMID 19734348]
- Phosphorylation at Ser775 by CDK2 [HPRD, PhosphoSite, dbPTM; PMID 10995387]
- Phosphorylation at Ser779 by CDK2 [HPRD, PhosphoSite, dbPTM; PMID 10995387]
- Phosphorylation at Ser1100 by CDK2 [PhosphoSite, dbPTM; PMID 10995387]
- Phosphorylation at Thr1270 by CDK2 [PhosphoSite, SIGNOR, dbPTM; PMID 10995387]
- Phosphorylation at Thr1350 by CDK2 [PhosphoSite, SIGNOR, dbPTM; PMID 10995387]
- Binding partners, no direction known: CCNE1 [BioGRID, LMPID; PMID 15555599, 10995387]

Intercellular roles and location: intracellular